Sdo1 binds various rRNAs
Organism: Saccharomyces cerevisiae S288C
Type: Gene Ontology causal activity model
Gene products: SDO1

Activities:
1. rRNA primary transcript binding, enabled by SDO1 [PMID 19350533]
2. large ribosomal subunit rRNA binding, enabled by SDO1 [PMID 19350533]
3. small ribosomal subunit rRNA binding, enabled by SDO1 [PMID 19350533]
4. 5.8S rRNA binding, enabled by SDO1 [PMID 19350533]